# The ArpQ Holin (ArpQ Holin) Family (TC 1.E.15)

Transporter Classification Database family. Class 1: Channels/Pores; subclass 1.E: Holins. 1 transport systems.

1.E.15.1.1  ArpQ holin-like protein Enterococcus hiraeArpQ (58 aas; gbZ50854)
Protein: Q47832 - ArpQ - Enterococcus hirae - 2 TMS - Cell membrane / Multi-pass membrane protein
PMIDs: 7592343